# glycine N-methyltransferase
KEGG ortholog K00552
Symbol: GNMT
EC: 2.1.1.20

Reactions catalysed:
- S-Adenosyl-L-methionine + Glycine <=> S-Adenosyl-L-homocysteine + Sarcosine (R00367)

Pathways:
- Glycine, serine and threonine metabolism (map00260)
- Cysteine and methionine metabolism (map00270)
- One carbon pool by folate (map00670)
- Metabolic pathways (map01100)

Modules:
- Methionine degradation (M00035)

Diseases:
- Hypermethioninemia (H00184)

Functional classification:
- Enzymes > 2. Transferases > 2.1  Transferring one-carbon groups > 2.1.1  Methyltransferases > 2.1.1.20  glycine N-methyltransferase

Genes in model organisms:
- Homo sapiens (human): CNPY3-GNMT, GNMT
- Mus musculus (house mouse): Gnmt
- Drosophila melanogaster (fruit fly): Gnmt
- Rattus norvegicus (rat): Gnmt
- Danio rerio (zebrafish): gnmt

Cross-references:
- GO: 0017174

References:
- Pakhomova S et al. Glycine N-methyltransferases: a comparison of the crystal structures and kinetic properties of recombinant human, mouse and rat enzymes. Proteins 57:331-7 (2004) doi:10.1002/prot.20209
